Apoc2, apolipoprotein C-II (Mus musculus)
=========================================

Lipid-related gene in the LIPID MAPS Proteome Database (LMP001115). Gene ID 11813. UniProt Q05020.

Synonyms: -
Alternate names: apolipoprotein C-II; apo-CII; apoC-II; apolipoprotein C2
Map Location: 7 A3 7 9.94 cM
Function: Component of chylomicrons, very low-density lipoproteins (VLDL), low-density lipoproteins (LDL), and high-density lipoproteins (HDL) in plasma. Plays an important role in lipoprotein metabolism as an activator of lipoprotein lipase. {ECO:0000250 UniProtKB:P02655}.
Similarity: Belongs to the apolipoprotein C2 family. {ECO:0000305}.
Subcellular Location: Secreted {ECO:0000250 UniProtKB:P02655}.
Tissue Specificity: Adult and fetal liver, intestine and peritoneal macrophages. {ECO:0000269 PubMed:7691714}.
Reactome pathways: Chylomicron-mediated lipid transport; HDL-mediated lipid transport; Retinoid metabolism and transport
GO function: enzyme activator activity (IEA)
GO process: lipid catabolic process (IEA); lipid transport (IEA); lipoprotein transport (IEA); response to drug (IEA)
GO component: chylomicron (IEA); cytosol (TAS); extracellular region (TAS); very-low-density lipoprotein particle (IEA)
Domains: ApoC-II domain; Apolipoprotein C-II